Organism: Homo sapiens

Regulation collected from pathway and interaction resources:
- E2F4 (Transcription factor E2F4) regulates transcription of [this gene product] [HTRIdb; PMID 17531812]
- Binding partners, no direction known: SMAD1 [HPRD, SPIKE; PMID 15231748]; SMAD9 [HPRD, SPIKE; PMID 15231748]

Intercellular roles and location: intracellular

Target: ZSCAN4
Identifier: Q8NAM6
Protein name: Zinc finger and SCAN domain-containing protein 4